Curated chemical-gene interactions, Comparative Toxicogenomics Database
Organism: Larus hyperboreus

The compound binds to protein:
- TTR (PMID 19033396)

Interactions in context:
- [the compound binds to TTR protein] inhibits the reaction [Thyroxine binds to TTR protein] (PMID 19033396)
- [the compound binds to TTR protein] inhibits the reaction [Triiodothyronine binds to TTR protein] (PMID 19033396)

Compound: Polychlorinated Biphenyls (MeSH D011078)
